Phosphatidylethanolamine biosynthesis in Brucella melitensis biotype 1 (strain ATCC 23456 / CCUG 17765 / NCTC 10094 / 16M)

Class: Phospholipid metabolism

Sub-pathway: phosphatidylethanolamine from CDP-diacylglycerol
Step 2 of 2: Phosphatidylserine decarboxylase proenzyme, gene psd (BMEI1491), UniProt Q8YFM9, EC 4.1.1.65
  a 1,2-diacyl-sn-glycero-3-phospho-L-serine + H(+) = a 1,2-diacyl-sn-glycero-3-phosphoethanolamine + CO2 [RHEA:20828]
  Cofactors: pyruvate
  Location: Cell membrane; Peripheral membrane protein
  Evidence for the pathway: by sequence model
